Ortholog: (+)-delta-cadinene 8-hydroxylase
KEGG ortholog K20770
Symbol: CYP706B1
EC: 1.14.-.-

[Functional classification]
- KEGG Orthology (KO) > Brite Hierarchies > Protein families: metabolism > Cytochrome P450
- Cytochrome P450 > Cytochrome P450, plant type > CYP706 family

[References]
- Luo P et al. Molecular cloning and functional identification of (+)-delta-cadinene-8-hydroxylase, a cytochrome P450 mono-oxygenase (CYP706B1) of cotton sesquiterpene biosynthesis. Plant J 28:95-104 (2001) doi:10.1046/j.1365-313X.2001.01133.x
